ATP9A-DOP1B-MON2 complex
Homo sapiens, CORUM

SNX3-retromer requires an evolutionary conserved ATP9A-DOP1B-MON2 complex to mediate Wntless sorting and Wnt secretion.

Functions: Wnt protein secretion
Purification: anti tag coimmunoprecipitation; fluorescence microscopy
Reference: PMID 30213940

Subunits (3):
- ATP9A (ATPase phospholipid transporting 9A): Probable phospholipid-transporting ATPase IIA
- DOP1B (DOP1 leucine zipper like protein B): Protein DOP1B
- MON2 (MON2 regulator of endosome-to-Golgi trafficking): Protein MON2 homolog
